Schematic representation of S
Metabolic adaptation and trophic strategies of soil bacteria—C1- metabolism and sulfur chemolithotrophy in Starkeya novella. Ulrike Kappler, et al. Front Microbiol. 2013;4:304. PMC3797975, F1

Schematic representation of S. novella metabolic pathways. (A) Glucose catabolism and TCA cycle (B) Methanol degradation (C) Respiratory chain components. (A) Dashed arrows denote reactions of the Entner Doudoroff (ED) pathway, PPP, Pentose Phosphate Pathway; DH, dehydrogenase, KDPG, 2-keto-3-deoxy-6-phosphocluconate. (B): H4MPTP, methylene tetrahydromethanopterin pathway; MtdA, methylene tetrahydromethanopterin dehydrogenase; FAE, formaldehyde activating enzyme; GSH-FAE, Glutathione dependent formaldehyde activating enzyme; FDH, formate dehydrogenase. (C) Q-pool, quinone pool. Gene numbers for all components or the different pathways are listed in the supplementary tables. Carbon metabolism—Table S2; Respiratory chain—Table S3; methanol metabolism—Table S4.
